# trimeric intracellular cation channel
KEGG ortholog K24013
Symbol: TMEM38, TRIC

Diseases:
* Osteogenesis imperfecta (H00506)

Functional classification:
* KEGG Orthology (KO) > Brite Hierarchies > Protein families: signaling and cellular processes > Transporters
* Transporters > Other transporters > Pores ion channels

Genes in model organisms:
* Homo sapiens (human): TMEM38B, TMEM38A
* Mus musculus (house mouse): Tmem38b, Tmem38a
* Drosophila melanogaster (fruit fly): CG4239
* Caenorhabditis elegans (nematode): tric-1B.1, tric-1B.2
* Rattus norvegicus (rat): Tmem38a, Tmem38b
* Danio rerio (zebrafish): tmem38b, tmem38a

Cross-references:
* GO: 0005267
* TC: 1.A.62.1

References:
* Yazawa M et al. TRIC channels are essential for Ca2+ handling in intracellular stores. Nature 448:78-82 (2007) doi:10.1038/nature05928
